Pathway figure: The role of inflammation, fibrinolysis and coagulation in infection
Paper: Guidance on patient identification and administration of recombinant human activated protein C for the treatment of severe sepsis. Gary Garber, et al. Can J Infect Dis. 2002 Nov-Dec;13(6):361-372. PMC2094892, F1
Possible Homo sapiens genes, matched automatically to the figure's text: CPB2, SERPINE1, TNF

Caption: The role of inflammation, fibrinolysis and coagulation in infection. The inflammatory and procoagulant host responses to infection are intricately linked. Infectious agents and inflammatory cytokines such as tumour necrosis factor-alpha (TNF-α) and interleukin-1 activate coagulation by stimulating the release of tissue factor from monocytes and the endothelium. The presentation of tissue factor leads to the formation of thrombin and a fibrin clot. Inflammatory cytokines and thrombin can both impair the endogenous fibrinolytic potential by stimulating the release of plasminogen-activator inhibitor 1 (PAI-1) from platelets and the endothelium. PAI-1 is a potent inhibitor of tissue plasminogen activator, the endogenous pathway for lysing a fibrin clot. In addition, the procoagulant thrombin is capable of stimulating multiple inflammatory pathways and further suppressing the endogenous fibrinolytic system by activating thrombin-activatable fibrinolysis inhibitor (TAFI). The conversion of protein C, by thrombin bound to thrombomodulin, to the serine protease activated protein C is impaired by the inflammatory response. Endothelial injury results in decreased thrombomodulin levels. The end result of the host response to infection may be the development of diffuse endovascular injury, microvascular thrombosis, organ ischemia, multiorgan dysfunction and death. Activated protein C can intervene at multiple points during the systemic response to infection. It exerts an antithrombotic effect by inactivating factors Va and VIIIa, limiting the generation of thrombin. As a result of decreased thrombin levels, the inflammatory, procoagulant and antifibrinolytic response induced by thrombin is reduced. In vitro data indicate that activated protein C exerts an anti-inflammatory effect by inhibiting the production of inflammatory cytokines (TNF--α, interleukin-1 and interleukin-6) by monocytes and limiting the rolling of monocytes and neutrophils on injured endothelium by binding selectins. Activated protein C indirectly increases the fibrinolytic response by inhibiting PAI-1. Reproduced with permission from reference
